Calcineurin-Fkbp1a-Ryr1 complex
Organism: Rattus norvegicus
Source: CORUM 5.0

Subunits:
Fkbp1a
Ppp3ca
Ppp3r1
Ryr1